Xylulose kinase (gene XYLB, UniProt O75191, HMDBP02735, locus 3p22-p21.3); also called Xylulokinase

Organism: Homo sapiens
Type: enzyme
EC: 2.7.1.17
General function: Involved in phosphotransferase activity, alcohol group as acceptor
Domains: FGGY_C (PF02782), FGGY_N (PF00370)

Reactions:
reaction R01639 (experimental data)

Associated metabolites:
D-Xylulose; Xylulose 5-phosphate; Adenosine triphosphate; ADP

Pathways:
Pentose and glucuronate interconversions (map00040)

Gene Ontology:
Biological process: xylulose catabolic process; D-xylose metabolic process; generation of precursor metabolites and energy
Function: catalytic activity; transferase activity; transferase activity, transferring phosphorus-containing groups; phosphotransferase activity, alcohol group as acceptor
Molecular function: ATP binding; xylulokinase activity
Process: primary metabolic process; carbohydrate metabolic process; metabolic process

References:
PMID 14702039, PMID 15489334, PMID 16641997, PMID 9763671